Organism: Homo sapiens

Complexes listed under this subunit:
[this subunit] x4 [PDB; PDB:3rbw]
[this subunit], FMN2 [PDB; PDB:3r7g, PDB:2yle]

Subunit: SPIRE1